CTXN1 (Homo sapiens): relations recorded in Comparative Toxicogenomics Database
Gene-to-gene relations here were derived automatically, often by joining two papers through a shared chemical. They need not mean that one gene acts on the other.

CTXN1 has its expression controlled by NAT10 [PMID 35877022]; PIK3CA [PMID 20453058]; PPARA [PMID 19710929].
CTXN1 is affected by N(alpha)-methyl-L-tryptophan [PMID 31054353]; O-methyleugenol [PMID 32234424]; aristolochic acid A [PMID 33212167]; benzo[a]pyrene [PMID 32234424]; bis(2-chloroethyl) sulfide [PMID 25102026]; cadmium atom [PMID 35301059, 37325564]; cobalt dichloride [PMID 19320972]; paracetamol [PMID 29067470]; pirinixic acid [PMID 19710929]; sodium arsenite [PMID 34032870]; sulforaphane [PMID 31838189]; thapsigargin [PMID 29453283]; valproic acid [PMID 29154799].